JMJD4 (Homo sapiens): relations recorded in Comparative Toxicogenomics Database

JMJD4 is affected by 17beta-estradiol [PMID 31614463]; 5-fluorouracil [PMID 34151400]; Copper [PMID 20971185]; Delta(9)-tetrahydrocannabinol [PMID 29691375, 30283037]; acrylamide [PMID 32763439]; all-trans-retinoic acid [PMID 23724009]; aristolochic acid A [PMID 33212167]; atrazine [PMID 22378314]; benzo[a]pyrene [PMID 27901495]; bisphenol A [PMID 25047013, 35598803]; cisplatin [PMID 27392435]; copper(II) sulfate [PMID 19549813]; cyclosporin A [PMID 25562108]; gallic acid [PMID 34408198]; iron dichloride [PMID 35984750]; methylmercury chloride [PMID 28001369]; perfluorononanoic acid [PMID 32588087]; sunitinib [PMID 31533062]; urethane [PMID 28818685].